Candidate Homo sapiens genes, from OCR of the figure and alias matching: BAX, BID, BAD
Candidate Mus musculus genes, from OCR of the figure and alias matching: Bax, Bid, Bad

Caption: The BCL-2 family members and their role in the apoptotic pathway. While anti-apoptotic proteins or gatekeepers will promote cell survival, the combinational effect of pro-apoptotic proteins (effector, sensitisers and activators) will induce cell death cascade.
Paper: The hallmarks of ovarian cancer: proliferation and cell growth. Raquel López-Reig, et al. EJC Suppl. 2020 Aug;15:27-37. PMC7573473, F4
Pathway figure: BCL-2 family members and their role in the apoptotic pathway
